Reaction: UDPglucose + Daidzein <-> UDP + Puerarin (SABIO-RK)

Pueraria lobata: Hexosyltransferases (EC 2.4.1), UGT43 (A0A172J2G3). Source: Molecular characterization of the C-glucosylation for puerarin biosynthesis in Pueraria lobata (PMID 28207970).
  UDPglucose + Daidzein => Puerarin + UDP; tissue root; recombinant; 30 °C; concentration(Daidzein) 0 to 0.0002 M, concentration(UDPglucose) 0.0005 M, Km(Daidzein) 3.28e-05 ± 2.69e-06 M, concentration(unknown compound) 0.05 mg/ml, kcat 0.35 ± 0.01 s^-1